Pathway figure: Targeting phospholipase D in cancer, infection and neurodegenerative disorders
Paper: Targeting phospholipase D in cancer, infection and neurodegenerative disorders. H. Alex Brown, et al. Nat Rev Drug Discov. 2017 May;16(5):351-367. PMC6040825, F9

Caption: The phospholipase D2 (PLD2) signalling axis is involved in both the entry and egress of influenza virus, as well as the process of autophagy, which can have antiviral function. PLD activity facilitates viral entry, whereas PLD inhibition delays the kinetics of viral endocytosis, thus widening the window of time in which the host cell can effectively prevent virus replication by producing antiviral effector molecules, such as interferon-induced transmembrane protein 3 (IFITM3) and MxA. Similarly, viral egress appears to be impaired by PLD inhibition. The regulation of AKT activity by PLD2 has also been shown to activate the autophagy pathway, which can limit virus production. PLD-generated phosphatidic acid (PtdOH) recruits AKT to cellular membranes, and AKT subsequently phosphorylates beclin 1 at serine 295. This leads to dissociation of the beclin 1–rubicon complex, a process that promotes autophagy. PLD inhibitors reduce PtdOH concentrations, reduce AKT-mediated phosphorylation of beclin 1 and stabilize the beclin 1–rubicon complex to stall autophagy. The changes depicted in membrane lipid composition are based on previous work that investigated the contributions of PtdOH to membrane curvature,.
